4-hydroxy-3-nitrophenylacetaldehyde (cpd35423) in ModelSEED biochemistry

formula C8H6NO4, charge -1, mass 181.148; SMILES O=CCc1ccc([O-])c([N+](=O)[O-])c1; InChIKey OXYOFULKSNCNRY-UHFFFAOYSA-M

Synonyms: 2-(4-hydroxy-3-nitrophenyl)acetaldehyde; 2-nitro-4-(2-oxoethyl)phenolate

MetaCyc CPD0-2624; ChEBI 71287

Formed in:
- H2O + O2 + 3-nitrotyramine => NH3 + H2O2 + H+ + 4-hydroxy-3-nitrophenylacetaldehyde (rxn50344)
Consumed in:
- H2O + NAD + 4-hydroxy-3-nitrophenylacetaldehyde => NADH + 2 H+ + (3-nitro-4-oxidophenyl)acetate (rxn50351)